TRPV3
Class: voltage-gated ion channel
Family: Transient Receptor Potential channels (TRP)
Genes: human TRPV3; mouse Trpv3; rat Trpv3

Ligands:
1. Approved drug: (-)-menthol (activator, activation, non-selective; pEC50 1.7; mouse; PMID 16829128)
2. Approved drug: borneol (activator, activation; pEC50 2.5; mouse; PMID 17420775)
3. Approved drug: cannabidiol (activator, activation, non-selective; pEC50 5.4; rat; PMID 21726418)
4. 2-APB (activator, full agonist, non-selective; pEC50 4.6; mouse; PMID 15175387)
5. 6-tert-butyl-m-cresol (activator, activation, selective; pEC50 3.4; mouse; PMID 17420775)
6. KS0365 (activator, activation, selective; pEC50 5.3; human; PMID 35916168)
7. camphor (activator, full agonist, non-selective; pEC50 2.0; mouse; PMID 15746429)
8. carvacrol (activator, full agonist, non-selective; mouse; PMID 16617338)
9. carveol (activator, activation; pEC50 2.5; mouse; PMID 17420775)
10. cinnamaldehyde (activator, agonist; mouse; PMID 16829128)
11. citral (activator, activation, non-selective; pKd 3.0; mouse; PMID 18461159)
12. dihydrocarveol (activator, activation; pEC50 2.6; mouse; PMID 17420775)
13. diphenylboronic anhydride (activator, full agonist, non-selective; pEC50 4.1-4.2; mouse; PMID 15722340)
14. eugenol (activator, full agonist, non-selective; pEC50 2.5; mouse; PMID 16617338)
15. farnesyl diphosphate (activator, activation, selective; pEC50 6.9; mouse; Specifically activates TRPV3 among the tested TRP channels; PMID 20395302)
16. incensole acetate (activator, activation, non-selective; pEC50 4.8; mouse; PMID 18492727)
17. tetrahydrocannabivarin (activator, activation, non-selective; pEC50 5.4; rat; PMID 21726418)
18. thymol (activator, full agonist, non-selective; pEC50 3.3; mouse; PMID 16617338)
19. vanillin (activator, activation; mouse; PMID 16617338)
20. 14-Deoxy-11,12-didehydroandrographolide (antagonist; pIC50 6.1; human; PMID 38961616)
21. compound 74a [PMID: 27077528] (antagonist, selective; pIC50 6.4; human; PMID 27077528)
22. Citrusinine II (channel blocker, inhibition, non-selective; pIC50 4.9; human; PMID 33501656)
23. Isochlorogenic acid A (channel blocker, inhibition, selective; pIC50 5.6; human; PMID 35256942)
24. Isochlorogenic acid B (channel blocker, inhibition, selective; pIC50 6.1; human; PMID 35256942)
25. Trpvicin (channel blocker, inhibition, selective; pIC50 6.4; human; PMID 36302896)
26. aspirin-triggered resolvin D1 (channel blocker, inhibition, selective; pIC50 6.4; human; PMID 21718307)
27. diphenyltetrahydrofuran (channel blocker, antagonist, non-selective; pIC50 5.0-5.2; mouse; PMID 15722340)
28. forsythoside B (channel blocker, inhibition; pIC50 6.2; human; PMID 30377214)
29. isopentenyl diphosphate (channel blocker, inhibition, non-selective; pIC50 6.6; human; PMID 21353389)
30. osthole (channel blocker, inhibition; pIC50 4.4; human; PMID 30108138)
31. ruthenium red (channel blocker, inhibition, non-selective; pIC50 6.0; mouse; PMID 12016205)
32. verbascoside (channel blocker, inhibition, selective; pIC50 4.8; human; PMID 31983608)